Causal activity model. Organism: Mus musculus.

1. amidophosphoribosyltransferase activity, enabled by Ppat [PMID 6327016]
   part of: 'de novo' AMP biosynthetic process [PMID 6327016]
   provides input for step 2 (Gart phosphoribosylamine-glycine ligase activity) [PMID 6327016, PMID 8299947]

2. phosphoribosylamine-glycine ligase activity, enabled by Gart [PMID 8299947]
   occurs in: cytosol [PMID 8299947]
   part of: 'de novo' AMP biosynthetic process [PMID 8299947]
   provides input for step 3 (Gart phosphoribosylglycinamide formyltransferase activity) [PMID 8299947]

3. phosphoribosylglycinamide formyltransferase activity, enabled by Gart [PMID 2183217]
   occurs in: cytosol [PMID 8299947]
   part of: 'de novo' AMP biosynthetic process [PMID 2183217]
   provides input for step 4 (Pfas phosphoribosylformylglycinamidine synthase activity) [PMID 2183217, PMID 27590927]

4. phosphoribosylformylglycinamidine synthase activity, enabled by Pfas [PMID 27590927]
   part of: 'de novo' AMP biosynthetic process [PMID 27590927]
   provides input for step 5 (Gart phosphoribosylformylglycinamidine cyclo-ligase activity) [PMID 2183217, PMID 27590927]

5. phosphoribosylformylglycinamidine cyclo-ligase activity, enabled by Gart [PMID 2183217]
   occurs in: cytosol [PMID 2183217]
   part of: 'de novo' AMP biosynthetic process [PMID 2183217]
   provides input for step 6 (Paics phosphoribosylaminoimidazole carboxylase activity) [PMID 2183217, PMID 27590927]

6. phosphoribosylaminoimidazole carboxylase activity, enabled by Paics [MGI:MGI:2152096, PMID 27590927]
   part of: 'de novo' AMP biosynthetic process [PMID 27590927]
   provides input for step 7 (Paics phosphoribosylaminoimidazolesuccinocarboxamide synthase activity) [PMID 27590927]

7. phosphoribosylaminoimidazolesuccinocarboxamide synthase activity, enabled by Paics [PMID 27590927]
   part of: 'de novo' AMP biosynthetic process [PMID 27590927]
   provides input for step 8 (Adsl (S)-2-(5-amino-1-(5-phospho-D-ribosyl)imidazole-4-carboxamido) succinate lyase (fumarate-forming) activity) [PMID 27590927]

8. (S)-2-(5-amino-1-(5-phospho-D-ribosyl)imidazole-4-carboxamido) succinate lyase (fumarate-forming) activity, enabled by Adsl [PMID 6480832]
   part of: 'de novo' AMP biosynthetic process [PMID 6480832]
   provides input for step 9 (Atic phosphoribosylaminoimidazolecarboxamide formyltransferase activity) [PMID 26144885, PMID 27590927, PMID 6480832]

9. phosphoribosylaminoimidazolecarboxamide formyltransferase activity, enabled by Atic [PMID 26144885]
   part of: 'de novo' AMP biosynthetic process [PMID 26144885]
   provides input for step 10 (Atic IMP cyclohydrolase activity) [PMID 26144885, PMID 26588576]

10. IMP cyclohydrolase activity, enabled by Atic [PMID 26588576]
   part of: 'de novo' AMP biosynthetic process [PMID 26588576]
   provides input for step 11 (Adss2 adenylosuccinate synthase activity) [PMID 1939273, PMID 26588576]

11. adenylosuccinate synthase activity, enabled by Adss2 [PMID 12482871, PMID 1939273, PMID 8308018]
   part of: 'de novo' AMP biosynthetic process [PMID 27590927, PMID 6480832]
   provides input for step 12 (Adsl N6-(1,2-dicarboxyethyl)AMP AMP-lyase (fumarate-forming) activity) [PMID 1939273, PMID 5891253]

12. N6-(1,2-dicarboxyethyl)AMP AMP-lyase (fumarate-forming) activity, enabled by Adsl [PMID 5891253]
   part of: 'de novo' AMP biosynthetic process [PMID 5891253]

Gene products: Adsl, Adss2, Atic, Gart, Paics, Pfas, Ppat

Model: 'de novo' AMP biosynthetic process (Mouse)
Sourced from: gomodel:R-HSA-73817